Automatic matches of the figure's words to Homo sapiens gene names (unchecked): CLTA, RAC3, RHOA, NDUFA1, GAK, MDH1, NDUFS2, NDUFA2, MDH2, CS, IDH3B, ENO1, IDH2

Caption: Interaction network of 135 SNO-modified proteins identified in WT and AD mouse brain tissues. Some example KEGG pathways are circled by dished ovals and zoomed-in to show the differences of the network patterns between WT and AD. The p-value and number of proteins in each pathway are provided. Network analysis was performed using STRING (version 10) with confidence view and confidence score of 0.700. No text mining was used. Uniprot accession numbers are uploaded to STRING and return as gene symbols.
Paper: High-throughput Endogenous Measurement of S-Nitrosylation in Alzheimer’s Disease using Oxidized Cysteine-selective cPILOT. Liqing Gu, et al. Analyst. ;141(12):3904-3915. PMC4904844, F5
Pathway figure: Interaction network of 135 SNO-modified proteins identified in WT and AD mouse brain tissues
